Enzyme: unsaturated rhamnogalacturonyl hydrolase
EC 3.2.1.172
Class: Hydrolases > Glycosylases > Glycosidases, i.e. enzymes that hydrolyse O- and S-glycosyl compounds
Systematic name: 2-O-(4-deoxy-beta-L-threo-hex-4-enopyranuronosyl)-alpha-L-rhamnopyranose hydrolase
Also called: YteR; YesR

Reaction
  2-O-(4-deoxy-beta-L-threo-hex-4-enopyranuronosyl)-alpha-L-rhamnopyranose + H2O = 5-dehydro-4-deoxy-D-glucuronate + L-rhamnopyranose

Substrates
  2-O-(4-deoxy-beta-L-threo-hex-4-enopyranuronosyl)-alpha-L-rhamnopyranose; H2O

Products
  5-dehydro-4-deoxy-D-glucuronate; L-rhamnopyranose

Comment
  The enzyme is part of the degradation system for rhamnogalacturonan I in Bacillus subtilis strain 168.

Orthologs
  unsaturated rhamnogalacturonyl hydrolase (yteR, yesR, K15532)

History
  EC 3.2.1.172 created 2011, modified 2012

References
  Itoh T et al. A novel glycoside hydrolase family 105: the structure of family 105 unsaturated rhamnogalacturonyl hydrolase complexed with a disaccharide in comparison with family 88 enzyme complexed with the disaccharide. J Mol Biol 360:573-85 (2006) PMID:16781735
  Zhang R et al. 1.6 A crystal structure of YteR protein from Bacillus subtilis, a predicted lyase. Proteins 60:561-5 (2005) PMID:15906318
  Itoh T et al. Structure of unsaturated rhamnogalacturonyl hydrolase complexed with substrate. Biochem Biophys Res Commun 347:1021-9 (2006) PMID:16870154
